Pathway figure: Schematic model of the molecular mechanism underlying the role of AGE-RAGE signaling in the meniscus
Paper: Advanced glycation end products promote meniscal calcification by activating the mTOR-ATF4 positive feedback loop. Sheng Yang, et al. Exp Mol Med. 2024 Mar;56(3). PMC10985079, F10

Caption: In the left panel, a normal meniscus without abnormal neovascularization was observed, exhibiting well-aligned fibers and optimal biomechanical properties. Most of the ATF4 protein in meniscal cells is degraded via the ubiquitination pathway, and there is no significant mTOR activation. The right panel shows that meniscal vessels introduce a significant amount of AGEs with increasing age or glucose levels, which promotes neoangiogenesis and osteogenic differentiation of meniscal cells. AGEs and RAGE activate the ATF4-mTOR positive feedback loop, where mTOR inhibits the degradation of ATF4 by decreasing its ubiquitination. Simultaneously, ATF4 activated mTOR by elevating arginine uptake, eventually leading to calcification of the meniscus and impairment of its biomechanical properties. The schematic was constructed using Figdraw
